Lipoic acid incorporation

Organism: Babesia bovis T2Bo
Source: Library of Apicomplexan Metabolic Pathways (LAMP)

Lipoic acid is an essential cofactor of dehydrogenase enzymes, mainly the E2 subunit of pyruvate dehydrogenase, branched-chain keto-acid dehydrogenase and 2-oxoglutarate dehydrogenase complexes. Lipoic acid is an organic sulphur compound derived from the 8-carbon fatty acid, octanoic acid. In most eukaryotes, lipoic acid is synthesised in mitochondrion and it is consistent with the localisation of above mentioned three complexes in mitochondria. In apicomplexan parasites, pyruvate dehydrogenase complex is localised in the plastid organelle, apicoplast. The pyruvate dehydrogenase enzyme complex catalysing pyruvate oxidation is absent in Piroplasma species. In addition to the absence of the requirement for lipoic acid in apicoplast, the de novo fatty acid synthesis pathway which provides the precursor for lipoic acid synthesis is also absent in Piroplasma. The only mitochondrial dehydrogenase complex present in Piroplasma species is 2-oxoglutarate dehydrogenase of TCA cycle. The work by Crawford et al in Toxoplasma gondii demonstrated that apicoplast synthesises lipoic acid de novo, whereas mitochondria salvages it from host [1]. The identification of lipoic acid salvage enzyme in Piroplasma genomes suggests that the salvage pathway is present in these species.

Enzymes:
- E2-subunit KADH; EC Number: 1.2.4.2; Gene id: BBOV_I002070
- Lipoate-protein ligase; EC Number: 2.7.7.63; Gene id: BBOV_I002370
- Lipoate-protein ligase; EC Number: 2.7.7.63; Gene id: BBOV_I003930
